Type: synthetic organic

Targets:
1. DP1 receptor [PTGDR] (antagonist, selective; pKi 8.8; human; PMID 11454901)
2. TP receptor [TBXA2R] (antagonist; pKi 7.6; human; PMID 11454901)

Ligand: S-5751